Pathway: glycine biosynthesis
Organism: Syntrophotalea carbinolica (strain DSM 2380 / NBRC 103641 / GraBd1) (Pelobacter carbinolicus)

Class: Amino-acid biosynthesis

Sub-pathway: glycine from L-serine
Step 1 of 1: Serine hydroxymethyltransferase, gene glyA (Pcar_1442), UniProt Q3A4L9, EC 2.1.2.1
  (6R)-5,10-methylene-5,6,7,8-tetrahydrofolate + glycine + H2O = (6S)-5,6,7,8-tetrahydrofolate + L-serine [RHEA:15481]
  Cofactors: pyridoxal 5'-phosphate
  Location: Cytoplasm
  Function: Catalyzes the reversible interconversion of serine and glycine with tetrahydrofolate (THF) serving as the one-carbon carrier. This reaction serves as the major source of one-carbon groups required for the biosynthesis of purines, thymidylate, methionine, and other important biomolecules. Also exhibits THF-independent aldolase activity toward beta-hydroxyamino acids, producing glycine and aldehydes, via a retro-aldol mechanism.
  Evidence for the pathway: by sequence model
